Caption: Schematic pathway diagram depicting the significantly influenced precursors of central carbon metabolism (glycolysis, pentose phosphate pathway, citrate cycle) and interrelated fatty acid biosynthetic pathway of K. pneumoniae FADDI-KP001 due to polymyxin B (PMB), caspofungin (CSP) monotherapies and their combination at 1 h (≥-1.0-log2-fold, p ≤ 0.05). Blue rectangles represent the supressed metabolites. (For interpretation of the references to colour in this figure legend, the reader is referred to the web version of this article.)
Paper: Unique mechanistic insights into pathways associated with the synergistic activity of polymyxin B and caspofungin against multidrug-resistant Klebsiella pneumoniae. Maytham Hussein, et al. Comput Struct Biotechnol J. 2022;20:1077-1087. PMC8897686, F4
Pathway figure: Unique mechanistic insights into pathways associated with the synergistic activity of polymyxin B and caspofungin against multidrug-resistant Klebsiella pneumoniae
